Drug group: ABCG2 inducer
KEGG drug group DG02910

[Class]
Transporter inducer

[Members]
D11040  Apalutamide (JAN/INN)  <JP/US>
